Organism: Rattus norvegicus
Source: PhosphoSitePlus regulatory sites

Modified sites with a known effect (2):
- Y6 phosphorylation: __MAKKTyDLLFKLL | function: molecular association, regulation | protein binding: MICAL3 (induced); MICAL1 (induced) | PMID 35227894
- T73 phosphorylation: AGQERFHtITTSYYR | domain Ras | function: enzymatic activity, induced | note: induced LRRK2 kinase activity | PMID 36219522

Protein: Rab10 (RAB10, member RAS oncogene family)
Protein type: G protein; G protein, monomeric; G protein, monomeric, Rab
UniProt: P35281
